EC 3.1.1.82: pheophorbidase (BRENDA)
KEGG pathways: Biosynthesis of secondary metabolites; Porphyrin metabolism
MetaCyc pathways: chlorophyll a degradation I

Hörtensteiner, S. Chlorophyll degradation during senescence (2006), Annu. Rev. Plant Biol., 57, 55-77.
Organisms: no activity in Chlamydomonas reinhardtii, no activity in Hordeum vulgare, Raphanus sativus
Names used: phedase [Raphanus sativus]; Ppd [Raphanus sativus]

Suzuki, Y.; Doi, M.; Shioi, Y. Two enzymatic reaction pathways in the formation of pyropheophorbide a (2002), Photosynth. Res., 74, 225-233.
Organisms: Arabidopsis thaliana, Brassica rapa subsp. pekinensis, Brassica napus, Brassica oleracea, Brassica rapa subsp. chinensis, Brassica rapa subsp. oleifera, Chenopodium album, Hypolepis punctata, Nasturtium officinale, no activity in Camellia sinensis, no activity in Chlamydomonas reinhardtii, no activity in Chrysanthemum coronarium, no activity in Corchorus olitorius, no activity in Equisetum arvense, no activity in Ginkgo biloba, no activity in Hordeum vulgare, no activity in Lepisorus thunbergianus, no activity in Perilla frutescens, no activity in Petroselinum sativum, no activity in Pisum sativum, no activity in Rumex acetosa, no activity in Spinacia oleracea, Raphanus sativus
Protein: low activity [Arabidopsis thaliana, Brassica rapa subsp. pekinensis]
Natural substrates and products: pheophorbide a + H2O -> pyropheophorbide a + methanol + CO2 (Phedase type 1 is senescence-induced) [Raphanus sativus]; pheophorbide a + H2O -> pyropheophorbide a + methanol + CO2 (Phedase type 2 is constitutively produced) [Raphanus sativus]
Substrates and products: pheophorbide a + H2O -> pyropheophorbide a + methanol + CO2 (the enzyme catalyzes the conversion of pheophorbide a to a precursor of pyropheophorbide a, C-132-carboxylpyropheophorbide a, by demethylation, and then the precursor is decarboxylated non-enzymatically to yield pyropheophorbide a, Phedase type 1) [Raphanus sativus]; pheophorbide a + H2O -> pyropheophorbide a + methanol + CO2 (the enzyme catalyzes the conversion of pheophorbide a to a precursor of pyropheophorbide a, C-132-carboxylpyropheophorbide a, by demethylation, and then the precursor is decarboxylated non-enzymatically to yield pyropheophorbide a, Phedase type 2) [Raphanus sativus]
Activators (+): EDTA (1 mM, 22% activation, Phedase type 1) [Raphanus sativus]; EDTA (1 mM, 9% activation, Phedase type 2) [Raphanus sativus]
Inhibitors (-): methanol (1 M, 20% inhibition, Phedase type 1; 1 M, 20% inhibition, Phedase type 2) [Raphanus sativus]; N-ethylmaleimide (1 mM, 11% inhibition, Phedase type 1) [Raphanus sativus]; phenylmethylsulfonic fluoride (1 mM, 26.4% inhibition, Phedase type 2; 1 mM, 61% inhibition, Phedase type 1) [Raphanus sativus]
KM: 0.0141 mM for pheophorbide a (30°C, pH 7.0, Phedase type 1) [Raphanus sativus]; 0.0151 mM for pheophorbide a (30°C, pH 7.0, Phedase type 2) [Raphanus sativus]
Source tissue: cotyledon [Raphanus sativus]
Subunits: dimer [Raphanus sativus]; dimer (2 * 57000, Phedase type 1, SDS-PAGE) [Raphanus sativus]
Molecular weight: 57000 Da (2 * 57000, Phedase type 1, SDS-PAGE) [Raphanus sativus]; 113000 Da (Phedase type 1, gel filtration) [Raphanus sativus]; 113000 Da (Phedase type 2, gel filtration) [Raphanus sativus]
pH optimum: 6.5 (Phedase type 2) [Raphanus sativus]; 7-7.5 (Phedase type 1) [Raphanus sativus]
Thermal stability: 68 °C (50% loss of activity at 67.5°C, Phedase type 1) [Raphanus sativus]; 68 °C (50% loss of activity at 67.5°C, Phedase type 2) [Raphanus sativus]
Purification: Phedase type 1 [Raphanus sativus]; Phedase type 2 [Raphanus sativus]
Names used: phedase [Arabidopsis thaliana, Brassica napus, Raphanus sativus, Brassica oleracea, Brassica rapa subsp. oleifera, Brassica rapa subsp. pekinensis, Nasturtium officinale, Chenopodium album, Brassica rapa subsp. chinensis, Hypolepis punctata]; Phedase type 1 [Raphanus sativus]; Phedase type 2 [Raphanus sativus]

Shioi, Y.; Watanabe, K.; Takamiya, K.i. Enzymic conversion of pheophorbide a to the precursor of pyropheophorbide a in leaves of Chenopodium album (1996), Plant Cell Physiol., 37, 1143-1149.
Organisms: Chenopodium album
Natural substrates and products: pheophorbide a + H2O -> pyropheophorbide a + methanol + CO2 (constitutively expressed; product: overall reaction)
Substrates and products: pheophorbide a + H2O -> pyropheophorbide a + methanol + CO2 (the enzyme catalyzes the conversion of pheophorbide a to a precursor of pyropheophorbide a (C-132-carboxyl-pyropheophorbide a). The precursor is then decarboxylated non-enzymatically to yield pyropheophorbide; product: overall reaction)
Inhibitors (-): methanol (uncompetitive)
Ki: 71.6 mM for methanol
KM: 0.0125 mM for pheophorbide a (pH 7.0)
Source tissue: leaf
pH optimum: 7.5

BRENDA reference 676448
Organisms: Chenopodium album
Specific activity: 5.75 µmol/min/mg
Localisation: extraplastidic part of the cell
Source tissue: leaf
Subunits: tetramer (x * 28000 + x + 29000, SDS-PAGE)
Molecular weight: 28000 Da (x * 28000 + x + 29000, SDS-PAGE); 105000 Da (gel filtration)
Storage: -20°C, stable for over a year; 4°C, stable for a few months

Doi, M.; Inage, T.; Shioi, Y. Chlorophyll degradation in a Chlamydomonas reinhardtii mutant: an accumulation of pyropheophorbide a by anaerobiosis (2001), Plant Cell Physiol., 42, 469-474.
Organisms: Chlamydomonas reinhardtii
Protein: Chl b-less mutant NL-105
Substrates and products: pheophorbide a + H2O -> pyropheophorbide a + methanol + CO2
Inhibitors (-): cycloheximide
KM: 0.283 mM for pheophorbide a
Source tissue: enzyme activity increases dependent on the age of the cell
Subunits: dimer (1 * 87000 + 1 * 83000, SDS-PAGE)
Molecular weight: 83000 Da (1 * 87000 + 1 * 83000, SDS-PAGE); 87000 Da (1 * 87000 + 1 * 83000, SDS-PAGE); 170000 Da (gel filtration)
Purification: partial

Suzuki, Y.; Amano, T.; Shioi, Y. Characterization and cloning of the chlorophyll-degrading enzyme pheophorbidase from cotyledons of radish (2006), Plant Physiol., 140, 716-725.
Organisms: Raphanus sativus
Protein: PPD (Q2V0W1)
Substrates and products: bacteriopheophorbide a + H2O -> ? (PPD type 1); bacteriopheophorbide a + H2O -> ? (PPD type 2); the enzyme is extremely specific for pheophorbides of the dihydroporphyrin and tetrahydroporphyrin type; pheophorbide a + H2O -> pyropheophorbide a + methanol + CO2 (PPD type 1); pheophorbide a + H2O -> pyropheophorbide a + methanol + CO2 (PPD type 2); pheophorbide b + H2O -> ? (PPD type 1); pheophorbide b + H2O -> ? (PPD type 2)
KM: 0.0141 mM for pheophorbide a (PPD type 1); 0.0151 mM for pheophorbide a (PPD type 2); 0.037 mM for bacteriopheophorbide a (PPD type 2); 0.039 mM for bacteriopheophorbide a (PPD type 1); 0.232 mM for pheophorbide b (PPD type 2); 0.243 mM for pheophorbide b (PPD type 1)
Specific activity: 0.0137 µmol/min/mg; 0.021 µmol/min/mg
Source tissue: cotyledon (PPD type 1); cotyledon (PPD type 2)
Molecular weight: 113000 Da (PPD type 1, gel filtration); 113000 Da (PPD type 2, gel filtration)
Cloning: PPD type 1; PPD type 2
Purification: PPD type 1; PPD type 2
Names used: PPD type 1; PPD type 2

Suzuki, Y.; Soga, K.; Yoshimatsu, K.; Shioi, Y. Expression and purification of pheophorbidase, an enzyme catalyzing the formation of pyropheophorbide during chlorophyll degradation: comparison with the native enzyme (2008), Photochem. Photobiol. Sci., 7, 1260-1266.
Organisms: Raphanus sativus
Protein: PPD (Q2V0W1)
Natural substrates and products: pheophorbide a + H2O -> pyropheophorbide a + methanol + CO2
KM: 0.955 mM for pheophorbide a (PPD-GST has about 6fold lower affinity for Pheid a than native PPDs)
Source tissue: cotyledon
Molecular weight: 55000 Da (PPD-GST fusion protein, SDS-PAGE)
pH optimum: 7-7.5 (60 mM MES-HEPES-tricine buffer is used as an incubation medium in the pH range of 5.5 to 9.0)
Temperature range: 30-80 °C
Thermal stability: 65 °C (50% loss of activity)
Cloning: recombinant PPD is produced using a glutathione S-transferase (GST) fusion system. The PPD and GST genes are fused to a pGEX-2T vector and expressed in Escherichia coli BL21(DE3)pLysS strain under the control of a T7 promoter as a fusion protein
Purification: single-step affinity chromatography through a GSTrap FF column
Names used: pheophorbidase; Ppd

Chen, K.; Zhang, F.; Kan, J. Characterization of chlorophyll breakdown in green prickleyashes (Zanthoxylum schinifolium Zucc.) during slow drying (2012), Eur. Food Res. Technol., 234, 1023-1031.
Organisms: Zanthoxylum schinifolium
Protein: Zucc.
Substrates and products: pheophorbide a + H2O -> pyropheophorbide a + methanol + CO2
Specific activity: in slow drying the phedase shows an increase of 0.94fold of its initial activity in fresh before 24 h but decreases sharply as time goes on with 25% activity remaining ultimately. Phedase of the 50°C samples in fast drying show a constant decrease
pH optimum: 7 (assay at)
Temperature optimum: 25 °C (assay at)
Names used: phedase

Christ, B.; Schelbert, S.; Aubry, S.; Süssenbacher, I.; Müller, T.; Kräutler, B.; Hörtensteiner, S. MES16, a member of the methylesterase protein family, specifically demethylates fluorescent chlorophyll catabolites during chlorophyll breakdown in Arabidopsis (2012), Plant Physiol., 158, 628-641.
Organisms: Arabidopsis thaliana
Substrates and products: recombinant MES16 protein is able to demethylate both pheophorbide a and primary fluorescent chlorophyll catabolites (pFCC), but in vivo, MES16 specifically acts on FCCs; pheophorbide a + H2O -> pyropheophorbide a + methanol + CO2 (pheophorbide a is not an in vivo substrate for MES16)
Function: malfunction (MES16-deficient mutants (mes16) are still able to degrade chlorophyll, but they accumulate FCCs (fluorescent chlorophyll) and NCCs (nonfluorescent chlorophyll) catabolites with an intact C132-carboxymethyl group. As a consequence, FCC-to-NCC isomerization is compromised and the mutants accumulate large quantities of FCCs, which causes senescent leaves to fluoresce under UV light)
Localisation: cytosol
Source tissue: leaf
Temperature optimum: 25 °C (assay at)
Cloning: expressed in Escherichia coli as a His-tagged fusion protein
Purification: using Ni-NTA chromatography
Names used: MES16

Liu, Y.; Feng, X.; Zhang, Y.; Zhou, F.; Zhu, P. Simultaneous changes in anthocyanin, chlorophyll, and carotenoid contents produce green variegation in pink-leaved ornamental kale (2021), BMC Genomics, 22, 455.
Organisms: Brassica oleracea var. oleracea
Protein: A0A0D3A7J3
Function: physiological function (may play important roles in chlorophyll metabolism in ornamental kale)
Expression: down-regulated (downregulated in pink leaves relative to variegated pink-green leaves); up-regulated (highest expression in variegated pink-green leaves. Upregulated in variegated pink-green leaves relative to light pink leaves)
Names used: Bo1g053420; Ppd